# Fenofibric acid
KEGG drug D11579
Also called: Fibricor (TN)

Properties
* Formula: C17H15ClO4
* Exact mass: 318.0659
* Mol weight: 318.75

Efficacy
* Antihyperlipidemic, Triglyceride synthesis inhibitor, Peroxisome proliferator-activated receptor (PPAR) alpha agonist

Diseases
* Hypertriglyceridemia
* Primary hypercholesterolemia
* Mixed dyslipidemia

Targets
* NR1C1 (PPARA)

Pathways of the targets
* PPAR signaling pathway (hsa03320)
* Adipocytokine signaling pathway (hsa04920)

Class
* Hypolipidemic agent
* DG01946  Hypolipidemic agent
* DG01733  PPAR alpha agonist
* DG01547  Fibrate

Classification
* USP drug classification > Cardiovascular Agents > Dyslipidemics, Fibric Acid Derivatives > Fenofibric Acid
* Drug groups > Hypolipidemic agent > DG01946  Hypolipidemic agent > DG01733  PPAR alpha agonist > DG01547  Fibrate
* Target-based classification of drugs > Nuclear receptors > Thyroid hormone like receptors > Peroxisome proliferator-activated receptor (PPAR) > NR1C1 (PPARA)

Cross-references
* CAS: 42017-89-0
* PubChem: 384585554
* PDB-CCD: F5A[PDBj]
